Organism: Homo sapiens

Regulation collected from pathway and interaction resources:
- Binding partners, no direction known: KDM1A [HuRI, IntAct; PMID 23455924, 32296183]

Intercellular roles and location: intracellular

Target: SPICE1
Identifier: Q8N0Z3
Protein name: Spindle and centriole-associated protein 1